Pathway figure: Nicotine-induced A7nAChR/JAK2 pathway in cooperation with nicotine-mediated ERK1/2 activation potentiates STAT3 activation in PC cells
Paper: Nicotine/Cigarette-smoke Promotes Metastasis of Pancreatic Cancer Through α7nAChR-mediated MUC4 Up-regulation. Navneet Momi, et al. Oncogene. 2013 Mar 14;32(11):1384-1395. PMC3427417, Figure 7
Possible Homo sapiens genes, matched automatically to the figure's text: PC, CS, MUC4, JAK2, STAT3

Caption: Nicotine-induced α7nAChR/JAK2 pathway in cooperation with nicotine-mediated ERK1/2 activation potentiates STAT3 activation in PC cells. The ERK1/2-mediated STAT3 phosphorylation (pS727) is known to enhance the DNA binding as well as to stabilize the cytoplasmic STAT3 levels. Whereas, the phosphorylated STAT3 (Y705) forms a dimer and translocate into the nucleus where it plays the key role in the up-regulation of MUC4 mucin expression. The transmembrane MUC4 mucin, upon expression on the membrane of the cells, causes an alteration in the migratory potential of PC cells. MUC4, being a large sized protein, could be speculated to either directly inhibit the interaction between the integrin and the extra cellular matrix (ECM) by stearic hindrance, or it could alter the downstream signaling pathways mediated by HER2 and c-Src activation, resulting in the activation of integrin and FAK signaling. This leads to the suppression of cell–cell adhesion, thereby causing an increase in the migratory potential of PC cells. Altogether, these events result in cancer cell spread and hence contribute to metastasis of pancreatic cancer.
